gata2a (ZFIN:ZDB-GENE-980526-260)
Organism: Danio rerio
Type: Gene Ontology causal activity model

Annotated activities:
- gata2a acts causally upstream of or within erythrocyte development [mutant phenotype: PMID 19924233]
- gata2a acts causally upstream of or within primitive hemopoiesis [genetic interaction: PMID 19843882]
- gata2a acts causally upstream of or within ventral spinal cord interneuron differentiation [mutant phenotype: PMID 20610488]
- gata2a acts causally upstream of or within atrioventricular valve formation [mutant phenotype: PMID 19924233]
- gata2a acts causally upstream of or within not regulation of myeloid cell differentiation [mutant phenotype: PMID 15621534]
- gata2a acts causally upstream of or within dorsal aorta morphogenesis [mutant phenotype: PMID 21937602]